MNXR159099: Lecithin-Cholesterol Acyltransferase, Formation of 1-Oleoylglycerophosphoethanolamine (Delta 9)

Reaction: Cholesterol ester (from FULLR2) + 1-Oleoylglycerophosphoethanolamine (Delta 9) = phosphatidylethanolamine + cholesterol
Not balanced or not checked.
Compounds:
- Cholesterol ester (from FULLR2) (MNXM10930; biggM:xolest2_hs), C28H45O2*, charge 0, SMILES [*]C(=O)O[C@H]1CC[C@@]2(C)C(=CC[C@H]3[C@@H]4CC[C@H]([C@H](C)CCCC(C)C)[C@@]4(C)CC[C@@H]32)C1
- 1-Oleoylglycerophosphoethanolamine (Delta 9) (MNXM9584; biggM:peole_hs), C23H46NO7P, charge 0, SMILES CCCCCCCC/C=C/CCCCCCCC(=O)OCC(O)COP(=O)(O)OCCN
- phosphatidylethanolamine (MNXM115; chebi:16038), C7H12NO8P*2, charge 0, SMILES [*]C(=O)OCC(COP(=O)(O)OCCN)OC([*])=O
- cholesterol (MNXM726122; chebi:16113), C27H46O, charge 0, SMILES CC(C)CCC[C@@H](C)[C@H]1CC[C@H]2[C@@H]3CC=C4C[C@@H](O)CC[C@]4(C)[C@H]3CC[C@]12C

The same reaction in each source database:
- BiGG LCAT12e (Lecithin-Cholesterol Acyltransferase, Formation of 1-Oleoylglycerophosphoethanolamine (Delta 9)): Cholesterol ester (from FULLR2) + 1-Oleoylglycerophosphoethanolamine (Delta 9) = Chsterol c + Phosphatidylethanolamine (homo sapiens)
